Metabolic pathways in normal and cancer cells
Metabolic Alterations in Cancer Cells and the Emerging Role of Oncometabolites as Drivers of Neoplastic Change. Zhengqiu Zhou, et al. Antioxidants (Basel). 2018 Jan;7(1):16. PMC5789326, F1

Metabolic pathways in normal and cancer cells. When glucose enters cells, it undergoes glycolysis, linking it to the pentose phosphate pathway, lipid metabolism, and the tricarboxylic acid (TCA) cycle. The pentose phosphate pathway can be used to make nucleotides, DNA, and RNA. Lipid metabolism is used for energy and synthesis of membrane components. The TCA cycle provides cells with intermediates for the electron transport chain and links many other metabolic reactions that occur in the cell. Cancer cells with mutations in metabolic enzymes have increased levels of 2-hydroxyglutarate, succinate, and malate, resulting in adverse cellular outcomes. ATP: Adenosine triphosphate.
